Relations of Homo sapiens SYNPO2L in Comparative Toxicogenomics Database, through Pathway Commons
This database curates links between chemicals and genes. Its gene-to-gene pairs are inferred by rule, often only because both genes are linked to the same chemical, so the cited papers may not show a direct effect.

SYNPO2L is affected by Arsenic [PMID 25304211]; CGP 52608 [PMID 28238834]; N(alpha)-methyl-L-tryptophan [PMID 31054353]; aristolochic acid A [PMID 33212167]; arsenite(3-) [PMID 22959463]; benzo[a]pyrene [PMID 27901495]; bisphenol A [PMID 25181051, 29275510, 30816183, 32528016, 37567409]; calcitriol [PMID 21592394]; copper(II) sulfate [PMID 19549813]; doxorubicin [PMID 29385562]; progesterone [PMID 18070364]; sunitinib [PMID 31533062]; testosterone [PMID 21592394, 33359661]; triclosan [PMID 30510588]; valproic acid [PMID 28001369, 29154799].
SYNPO2L is in a complex with RORA.